Bulky DNA adducts, increase leads to Increase, Mutations
Key event relationship 2399, AOP-Wiki
Upstream event: Bulky DNA adducts, increase
Downstream event: Increase, Mutations

Taxa (evidence): human and other cells in culture, human, rat, mouse, yeast
Life stages: All life stages
Sex: Unspecific

Part of:
- Bulky DNA adducts leading to mutations (AOP 397)
- Bulky DNA adducts leading to chromosomal aberrations and mutations (AOP 644)

Description:
Bulky DNA adducts occur when aromatic compounds are metabolically activated and interact with DNA bases. Not all of these bulky adductsare stable, however some have been found to persist and cause mutations during repair or replication. The specific mutation that occurs variesby bulky DNA adduct and by chemical. Exposure to the benzo(a)pyrene (B(a)P) or its metabolite anti-benzo(a)pyrene diol epoxide (BPDE)leads to (+/-)-trans-anti-BPDE-N-2-dG adducts, these adducts are associated with G→T transversions (Chiapperino et al. 2002; Zhang et al.2000, 2002), the occurrence of these transversions has been observed both in smokers (Anna et al. 2009; Hainaut and Pfeifer 2001) and in non-smokers (DeMarini et al. 2001). Exposure to aristicholic acid (AA) leads to the persistent DNA adduct 7-(deoxyadenosin-N6-yl) aristolactamI (dA–AAI) adducts and leads to AT→TA transversions (Arlt et al., 2002). Exposure to aflatoxin B1 has been leads to 8,9-dihydro-8- (N7-guanyl)-9-hydroxyaflatoxin B1 (AFB1-N7-Gua) adducts, which can lead to the AFB1-formamidopyrimidine (FAPY) adduct and ultimately causeG→T transversions (Bailey et al. 1996; Smela et al. 2002).

Biological plausibility:
There is a large body of evidence that describes the relationship between bulky DNA adducts and mutations (Alexandrov et al. 2002; Chen etal. 2008; Veglia, Matullo, and Vineis 2003; Yagi et al. 2017). The bulky DNA adducts preferentially pair with an erroneous base, resulting in amutation, the mutation that results depends on the specific bulky DNA adduct that occurs.
Aristolochic acid and plants containing aristolochic acid have been found to be carcinogenic to humans due to the specific DNA adducts and theA:T to T:A transversions found in renal tissues of exposed populations (IARC 2011). Exposure to AA leads to the formation of the adduct dA-AAI. In experiments with modified bacteriophage T7 DNA polymerase and with human DNA polymerase α, dA-AAI has been found to pairequally well with adenine or tyrosine (Broschard et al. 1994; Broschard, Wiessler, and Schmeiser 1995). Pairing with tyrosine results in a non-mutagenic event, therefore mutations resulting from dA-AAI are AT→TA transversion (Arlt, Stiborova, and Schmeiser 2002; Kohara et al.2002). Aristolochic acid and plants containing aristolochic acid are considered carcinogenic to humans due to the specific DNA adducts and theA:T to T:A transversions found in renal tissues of exposed populations (IARC, 2011).
B(a)P is a known to be carcinogenic to humans due to extensive experimental evidence in many animal species along with mechanisticevidence to support the biological plausibility of bulky DNA adducts leading to mutations that cause cancer in humans (IARC 2014).
Exposureto the B(a)P or its metabolite anti-benzo(a)pyrene diol epoxide (BPDE) leads to (+/-)-trans-anti-BPDE-N-2-dG adducts. Human DNApolymerase eta has been found to insert an A across from the (+/-)-trans-anti-BPDE-N-2-dG adducts, resulting in the above mentioned GvTtransversions (Chiapperino et al. 2002; Zhang et al. 2000, 2002). Polymerase eta has been found to be unlikely to extend past the lesion (Chiapperino et al. 2002)and instead polymerase kappa has been found to work as the second step in the bypass of this lesion (Zhang et al.2002). Another common mutation occurring from the bulky DNA lesion (+)-trans -anti-BPDE-N-2-dG is a G→A transversion. Through molecularmodelling, it has been suggested DNA polymerase may be more likely to insert a T if the bulk of the adduct is in the major groove and an A ifthe bulk of the adduct is in the minor groove (Kozack, Shukla, and Loechler 1999).

Empirical evidence:
1. Dose concordance
- MutaMouse models were exposed to 11 concentrations of BaP (0, 0.10, 0.20, 0.39, 0.78, 1.56, 3.13, 6.25, 12.50, 25.00, and 50.00 mgBaP/kg body weight (BW)/day) for 28 days (Long et al. 2018)
- Bulky DNA adducts were measured using 32P post-labeling. A significant increase in bulky DNA adducts was observed in the mostsensitive tissue at 0.20 mg BaP/kg body weight (BW)/day and in all tissues at 1.56 mg BaP/kg body weight (BW)/day.
- Mutations were measured using the LacZ mutation assays. A significant increase in mutations was observed in the most sensitive tissue at 1.56 mg BaP/kg body weight (BW)/day and in all tissues 25.00 mg BaP/kg body weight (BW)/day.
- These results indicate that the formation of bulky DNA adducts occurs at lower doses than the occurrence of mutations as measured by the lacZ assay.
This study also calculated BMDs for both assays. The BMD for bulky DNA adducts in bone marrow was 0.0286 (0.196 - 0.0661), the BMD for lacZ mutations in bone marrow was 2.22 (1.81 - 2.75). These BMDs support that bulky DNA adducts occur at lower doses than mutations.
- TK6 cells exposed to BPDE (Akerman et al., 2004)
- After exposure to 0 uM, 0.01 uM, 0.10 uM and 1.00 uM BPDE for 4 hours with 4 hour recovery and exposure for 4 hours with 24 hour recovery, bulky DNA adducts were measured by 32P post-labeling. Samples exposed to 0.01 uM, 0.10 uM and 1.00 uM BPDE had significantly more adducts than control.
- After exposure for 4 hours and 3 day recovery (TK gene) or exposure for 4 hours and 7 day recovery (HPRT gene), mutation frequency in the TK and HPRT genes was measured by only 1.00 uM BPDE had significantly more mutations than control
- Therefore after a 4 hour exposure of TK6 cells to BPDE, the frequency of bulky DNA adducts increased at lower doses than the frequency of mutations in the TK and HPRT genes increased.
- Yeast p53 cDNA samples were treated with 0, 2.5 uM, 5 uM, 10 uM, 20 uM (+/-)-Anti-BPDE for 3 hours (Park et al. 2008)
- Stable (+)-Anti-BPDE-N-dGuo Adducts were detected with LC-MS and quantified with HPLC. A linear dose response was observed, ranging from 150 adducts per 105 dGuo at 2.5 uM anti-BPDE to 940 adducts per 105 dGuo at 20 uM.
- Mutations were detected with a yeast reporter system. A linear correlation (R=0.8411) was found between the incidence of thespecific bulky DNA adduct (+)-Anti-BPDE-N-dGuo and the percentage of mutated yeast colonies.
- These results suggest that the specific bulky DNA adduct (+)-Anti-BPDE-N-dGuo is incorporated into a mutagenic lesion in a dose dependant manner.
- Temporal concordance
- TK6 cells exposed to BPDE (Akerman et al., 2004)
- After exposure to 0 uM, 0.01 uM, 0.10 uM and 1.00 uM BPDE for 4 hours with 4 hour recovery and exposure for 4 hours with 24 hour recovery, bulky DNA adducts were measured by 32P post-labeling. Samples exposed to 0.01 uM, 0.10 uM and 1.00 uM BPDE had significantly more adducts than control.
- After exposure for 4 hours and 3 day recovery (TK gene) or exposure for 4 hours and 7 day recovery (HPRT gene), mutation frequency in the TK and HPRT genes was measured by only 1.00 uM BPDE had significantly more mutations than control
- Therefore, after a 4 hour exposure of TK6 cells to BPDE, the frequency of bulky DNA adducts increased at earlier timepoints (4 or 24 hours) than the timepoints where mutations in the TK and HPRT genes increased (3 or 7 days).

Quantitative understanding:
There is some quantitative understanding of the amount of bulky DNA adducts that leads to mutations.
- Broschard et al. 1994 and Broschard, Wiessler, and Schmeiser 1995 found that T7 DNA polymerase and with human DNA polymerase α,respectively, paired dA-AAI equally well with A or T, suggesting that there is a 50% chance of a dA-AAI lesion will lead to a mutation.
- Zhang et al. 2000 found that polymerase eta predominately incorporated A opposite (+)-trans -anti-BPDE-N2-dG bulky adducts, lessfrequently a T was incorporated and least frequently a G or C was incorporated. Suggesting that it is most likely the persistence of a (+)-trans -anti-BPDE-N2 -dG bulky adduct will lead to a mutation of a G to T transversion.
There are also studies demonstrating the quantitative dose-response between bulky DNA adducts and mutations, see Empirical Evidence.

Taxonomic applicability:
Bulky DNA adducts can occur in any cell type that is able to metabolically activate the stressor. Bulky adducts and resulting mutation frequencyhave been observed in various cell lines in vitro (TK6, HeLa, CHO) as well as various organisms in vivo (yeast, rat, human and mouse). This is unspecific to sex and to life stage.

References:
Akerman, G. S. et al. 2004. “Gene Expression Profiles and Genetic Damage in Benzo(a)Pyrene Diol Epoxide-Exposed TK6 Cells.” Mutation Research - Fundamental and Molecular Mechanisms of Mutagenesis 549(1–2): 43–64.
Alexandrov, Kroum et al. 2002. “CYP1A1 and GSTM1 Genotypes Affect Benzo[a]Pyrene DNA Adducts in Smokers’ Lung: Comparisonwith Aromatic/Hydrophobic Adduct Formation.” Carcinogenesis 23(12): 1969–77.
Anna, Lívia et al. 2009. “Relationship between TP53 Tumour Suppressor Gene Mutations and Smoking-Related Bulky DNA Adducts in aLung Cancer Study Population from Hungary.” Mutagenesis 24(6): 475–80.
Arlt, Volker M., Marie Stiborova, and Heinz H. Schmeiser. 2002. “Aristolochic Acid as a Probable Human Cancer Hazard in HerbalRemedies: A Review.” Mutagenesis 17(4): 265–77.
Bailey, Elisabeth A. et al. 1996. “Mutational Properties of the Primary Aflatoxin B1-DNA Adduct.” Proceedings of the National Academy of Sciences of the United States of America 93(4): 1535–39.
Broschard, Thomas H., Manfred Wiessler, Claus Wilhelm Von Der Lieth, and Heinz H. Schmeiser. 1994. “Translesional Synthesis on DNATemplates Containing Site-Specifically Placed Deoxyadenosine and Deoxyguanosine Adducts Formed by the Plant CarcinogenAristolochic Acid.” Carcinogenesis 15(10): 2331–40.
Broschard, Thomas H., Manfred Wiessler, and Heinz H. Schmeiser. 1995. “Effect of Site-Specifically Located Aristolochic Acid DNAAdducts on in Vitro DNA Synthesis by Human DNA Polymerase α.” Cancer Letters 98(1): 47–56.
Chen, Yanan et al. 2008. “Electronic Detection of Lectins Using Carbohydrate Functionalized Nanostructures: Graphene versus CarbonNanotubes.” Nano 6(9): 2166–71.
Cho, Eunnara et al. 2020. “Oxidative DNA Damage Leading to Chromosomal Aberrations and Mutations.” AOP Wiki:https://aopwiki.org/aops/296.
Chiapperino, Dominic et al. 2002. “Preferential Misincorporation of Purine Nucleotides by Human DNA Polymerase η OppositeBenzo[a]Pyrene 7,8-Diol 9,10-Epoxide Deoxyguanosine Adducts.” Journal of Biological Chemistry 277(14): 11765–71.http://dx.doi.org/10.1074/jbc.M112139200.
DeMarini, David M. et al. 2001. “Lung Tumor KRAS and TP53 Mutations in Nonsmokers Reflect Exposure to PAH-Rich Coal Combustion Emissions.” Cancer Research 61(18): 6679–81.
Hainaut, Pierre, and Gerd P. Pfeifer. 2001. “Patterns of P53→T Transversions in Lung Cancers Reflect the Primary Mutagenic Signature ofDNA-Damage by Tobacco Smoke.” Carcinogenesis 22(3): 367–74.
IARC. 2011. “Plants Containing Aristolochic Acid.” IARC Monographs on the Evaluation of Carcinogenic Risks to Humans 100 A: 367–83.
IARC. 2014. “Benzo(a)Pyrene.” In Chemical Agents and Related Occupations IARC Monographs on the Evaluation of Carcinogenic Risksto Humans Volume 100F, 423–28.
Kohara, Arihiro et al. 2002. “Mutagenicity of Aristolochic Acid in the Lambda/LacZ Transgenic Mouse (MutaMouse).” Mutation Research- Genetic Toxicology and Environmental Mutagenesis 515(1–2): 63–72.
Kozack, Richard E., Rajiv Shukla, and Edward L. Loechler. 1999. “A Hypothesis for What Conformation of the Major Adduct of(+)-Anti-B[a]PDE (N2-DG) Causes G→T versus G→A Mutations Based upon a Correlation between Mutagenesis and Molecular Modeling Results.” Carcinogenesis 20(1): 95–102.
Long, Alexandra S. et al. 2018. “Benchmark Dose Analyses of Multiple Genetic Toxicity Endpoints Permit Robust, Cross-Tissue Comparisons of MutaMouse Responses to Orally Delivered Benzo[a]Pyrene.” Archives of Toxicology 92(2): 967–82.https://doi.org/10.1007/s00204-017-2099-2.
Mei, Nan et al. 2006. “DNA Adduct Formation and Mutation Induction by Aristolochic Acid in Rat Kidney and Liver.” Mutation Research -Fundamental and Molecular Mechanisms of Mutagenesis 602(1–2): 83–91.
Park, Jong Heum et al. 2008. “Erratum: The Pattern of P53 Mutations Caused by PAH o-Quinones Is Driven by 8-Oxo-DGuo FormationWhile the Spectrum of Mutations Is Determined by Biological Selection for Dominance (Chemical Research in Toxicology (2008) 21:5(1039-1049)).” Chemical Research in Toxicology 21(9): 1907.
Smela, Maryann E. et al. 2002. “The Aflatoxin B1 Formamidopyrimidine Adduct Plays a Major Role in Causing the Types of Mutations Observed in Human Hepatocellular Carcinoma.” Proceedings of the National Academy of Sciences of the United States of America 99(10):6655–60.
Veglia, Fabrizio, Giuseppe Matullo, and Paolo Vineis. 2003. “Bulky DNA Adducts and Risk of Cancer: A Meta-Analysis.” Cancer Epidemiology Biomarkers and Prevention 12(2): 157–60.
Yagi, Takashi et al. 2017. “Error-Prone and Error-Free Translesion DNA Synthesis over Site-Specifically Created DNA Adducts of Aryl Hydrocarbons (3-Nitrobenzanthrone and 4-Aminobiphenyl).” Toxicological Research 33(4): 265–72.
Zhang, Yanbin et al. 2000. “Error-Prone Lesion Bypass by Human DNA Polymerase η.” Nucleic Acids Research 28(23): 4717–24.
Zhang, Yanbin et al. 2002. “Two-Step Error-Prone Bypass of the (+)- and (-)-Trans-Anti-BPDE-N2-DG Adducts by Human DNAPolymerases η and κ.” Mutation Research - Fundamental and Molecular Mechanisms of Mutagenesis 510(1–2): 23–35.